Vanadium
Mus musculus, Comparative Toxicogenomics Database, MeSH D014639

Vanadium affects the localization of protein:
- Prkci, Prkcz (PMID 14971662)

Vanadium results in decreased expression of mRNA:
- Nqo1 (PMID 19367690)

Vanadium results in increased stability of protein:
- Nqo1 (PMID 19367690)

Interactions in context:
- NL-71-101 inhibits the reaction [Vanadium results in increased expression of ADIPOQ protein] (PMID 16524741)
- Vanadium results in increased expression of and results in increased secretion of ADIPOQ protein (PMID 16524741)
- Vanadium inhibits the reaction [Tetrachlorodibenzodioxin results in increased activity of AHR protein] (PMID 23423713)
- PRKCA protein affects the reaction [Vanadium results in increased phosphorylation of and results in increased activity of AKT1 protein] (PMID 14971662)
- PRKCI protein mutant form inhibits the reaction [Vanadium results in increased phosphorylation of and results in increased activity of AKT1 protein] (PMID 14971662)
- Vanadium results in increased phosphorylation of and results in increased activity of AKT1 protein (PMID 14971662)
- Vanadium inhibits the reaction [Tetrachlorodibenzodioxin results in increased expression of and results in increased activity of CYP1A1 protein] (PMID 20221682, 23423713)
- Vanadium inhibits the reaction [Tetrachlorodibenzodioxin results in increased expression of CYP1A1 mRNA] (PMID 20221682, 23423713)
- Vanadium promotes the reaction [Tetrachlorodibenzodioxin results in increased expression of and results in increased activity of CYP1A1 protein] (PMID 23423713)
- Vanadium promotes the reaction [Tetrachlorodibenzodioxin results in increased expression of CYP1A1 mRNA] (PMID 23423713)
- Vanadium inhibits the reaction [Tetrachlorodibenzodioxin results in increased expression of and results in increased activity of CYP1A2 protein] (PMID 23423713)
- Vanadium inhibits the reaction [Tetrachlorodibenzodioxin results in increased expression of CYP1A2 mRNA] (PMID 23423713)
- Vanadium promotes the reaction [Tetrachlorodibenzodioxin results in increased expression of and results in increased activity of CYP1A2 protein] (PMID 23423713)
- Vanadium promotes the reaction [Tetrachlorodibenzodioxin results in increased expression of CYP1A2 mRNA] (PMID 23423713)
- Vanadium inhibits the reaction [Tetrachlorodibenzodioxin results in increased expression of and results in increased activity of CYP1B1 protein] (PMID 23423713)
- Vanadium inhibits the reaction [Tetrachlorodibenzodioxin results in increased expression of CYP1B1 mRNA] (PMID 23423713)
- Vanadium promotes the reaction [Tetrachlorodibenzodioxin results in increased expression of and results in increased activity of CYP1B1 protein] (PMID 23423713)
- Vanadium promotes the reaction [Tetrachlorodibenzodioxin results in increased expression of CYP1B1 mRNA] (PMID 23423713)
- [Selenium co-treated with Vitamin E co-treated with Vanadium co-treated with Chromium] results in increased expression of INS1 mRNA (PMID 20108212)
- [Selenium co-treated with Vitamin E co-treated with Vanadium co-treated with Chromium] results in increased expression of INS1 protein (PMID 20108212)
- Vanadium inhibits the reaction [sulforaphane affects the localization of NQO1 protein] (PMID 19367690)
- Vanadium inhibits the reaction [sulforaphane results in increased activity of NQO1 protein] (PMID 19367690)
- Vanadium inhibits the reaction [sulforaphane results in increased expression of NQO1 mRNA] (PMID 19367690)
- Vanadium inhibits the reaction [sulforaphane results in increased expression of NQO1 protein] (PMID 19367690)
- Vanadium inhibits the reaction [Tetrachlorodibenzodioxin affects the localization of NQO1 protein] (PMID 19367690)
- Vanadium inhibits the reaction [Tetrachlorodibenzodioxin results in increased activity of NQO1 protein] (PMID 19367690)
- Vanadium inhibits the reaction [Tetrachlorodibenzodioxin results in increased expression of NQO1 mRNA] (PMID 19367690)
- Vanadium inhibits the reaction [Tetrachlorodibenzodioxin results in increased expression of NQO1 protein] (PMID 19367690)
- PRKCA protein affects the reaction [Vanadium results in increased phosphorylation of and results in increased activity of RPS6KB1 protein] (PMID 14971662)
- Vanadium results in increased phosphorylation of and results in increased activity of RPS6KB1 protein (PMID 14971662)

Effects on cell and tissue processes:
- Vanadium affects hemoglobin metabolic process, in Serum (PMID 23423713)
